MNXR144086: reaction in the MetaNetX namespace

Reaction: O2 + 2 Sesamolinol = 2 Sesamolin + 2 H2O
Mass and charge balanced.
Compounds:
- O2 (MNXM735438; chebi:15379), O2, charge 0, SMILES O=O
- Sesamolinol (MNXM739847; chebi:9127), C20H20O7, charge 0, SMILES COC1=C(O)C=CC(O[C@H]2OC[C@H]3[C@@H]2CO[C@@H]3C2=CC=C3OCOC3=C2)=C1
- Sesamolin (MNXM9358; chebi:175751), C20H18O7, charge 0, SMILES C1=C(O[C@H]2OC[C@H]3[C@@H]2CO[C@@H]3C2=CC=C3OCOC3=C2)C=C2OCOC2=C1
- H2O (WATER; mnx:WATER), H2O, charge 0, SMILES [H]O[H]
EC numbers: 1

The same reaction in each source database:
- MetaCyc RXN-8704: 2 (+)-sesamolinol + dioxygen => 2 (+)-sesamolin + 2 H2O
- ModelSEED rxn44078: O2 + 2 (+)-sesamolinol = 2 H2O + 2 (+)-sesamolin
